MNXR99712: Fumarate transport via proton symport (3 H)

Reaction: 3 PMF [side 1] + fumarate [side 1] = 3 PMF [side 2] + fumarate [side 2]
Mass and charge balanced. Transport between compartments.

The same reaction in each source database:
- BiGG FUMt2_3 (Fumarate transport via proton symport (3 H)): Fumarate [cytosol] + 3 H+ [cytosol] = Fumarate [extracellular] + 3 H+ [extracellular]
- BiGG FUMt2_3pp (Fumarate transport via proton symport (3 H) (periplasm)): Fumarate [cytosol] + 3 H+ [cytosol] = Fumarate [periplasm] + 3 H+ [periplasm]
- MetaCyc TRANS-RXN-299 (fumarate:proton symport): fumarate [outside] + 3 H+ [outside] <=> fumarate [inside] + 3 H+ [inside]
- Rhea 72455: fumarate(out) + 3 H(+)(out) = fumarate(in) + 3 H(+)(in)
- ModelSEED rxn08543 (Fumarate transport via proton symport (3 H) (periplasm); FUMt2_3pp; Fumarate transport via proton symport (3 H)): 3 H+ [outside] + Fumarate [outside] = 3 H+ [inside] + Fumarate [inside]
- ModelSEED rxn10158 (Fumarate transport via proton symport (3 H); FUMt2_3): 3 H+ [outside] + Fumarate [outside] = 3 H+ [inside] + Fumarate [inside]
